A human gene variant entry

Variations
mutations; OmimVar: 120950

Networks
Complement cascade (nt06513)

Diseases
Late complement pathway defects (H00103)

Name of this variant: C8A mutation
KEGG variant 731v1, Homo sapiens
Type: Loss of function
Gene: C8A  complement C8 alpha chain

References
de la Calle-Martin O et al. Familial CD8 deficiency due to a mutation in the CD8 alpha gene. J Clin Invest 108:117-23 (2001) PMID:11435463
